DNM1: pathway-derived functional interactions
Reactome functional interaction network. Organism: Homo sapiens.

DNM1 acts on [activation, same complex, shared input] EFNB1.
DNM1 acts on [activation, same reaction] ARR3, ARRB1, ARRB2.
DNM1 acts on [activation] CXCL10, CXCL12, CXCL8, CXCR1, CXCR2, CXCR3, CXCR4, DLL1, EGF, EGFR, F2R, GIPC1, JAG1, NGF, NOTCH1, NTRK1, RGS19, TBXA2R.
DNM1 acts on and is inhibited (-) by [activation, inhibition] GNA11, GNA14, GNA15, GNAQ, NHERF1, RAC1.
DNM1 is functionally linked, without direction, to [same complex, shared input] AP2A1, AP2A2, AP2B1, AP2M1, AP2S1, EFNB2, EFNB3, EPHB1, EPHB2, EPHB3, EPHB4, EPHB6.
DNM1 is functionally linked, without direction, to [same reaction] AMPH, DYNLT1, EPS15, HGS, RAB5A, SH3GL2, SH3KBP1, SYNJ1.